# EphB3 (EPH receptor B3)

Organism: Homo sapiens
Source: Phospho.ELM

Substrates and sites (1):
- EPHB3 (EPH receptor B3): Y614 GMKVYIDPFTYEDPNEAVREF; PMID 9674711
